Organism: Mus musculus

Receptors in cell-cell communication lists:
- A0A0R4J0I9: listed by OmniPath ligrecextra; stimulation; PMID 8626456, 15131125

Ligand: A0A0R4J0X5